Organism: Homo sapiens

## Subunits
Cell division cycle protein 20 homolog (CDC20, UniProt Q12834). Required for full ubiquitin ligase activity of the anaphase promoting complex/cyclosome (APC/C) and may confer substrate specificity upon the complex. Is regulated by MAD2L1: in metaphase the MAD2L1-CDC20-APC/C ternary complex is inactive and in anaphase the CDC20-APC/C binary complex is active in degrading substrates. The CDC20-APC/C complex positively regulates the formation of synaptic vesicle clustering at active zone to the presynaptic membrane in postmitotic neurons. CDC20-APC/C-induced degradation of NEUROD2 induces presynaptic differentiation.
Mitotic spindle assembly checkpoint protein MAD2A (MAD2L1, UniProt Q13257). Component of the spindle-assembly checkpoint that prevents the onset of anaphase until all chromosomes are properly aligned at the metaphase plate. Required for the execution of the mitotic checkpoint which monitors the process of kinetochore-spindle attachment and inhibits the activity of the anaphase promoting complex by sequestering CDC20 until all chromosomes are aligned at the metaphase plate.

Enzyme or complex: MAD2-CDC20 complex